MNXR204517: reaction in the MetaNetX namespace

Reaction: diphosphate (MNXM11) + Cob(II)yrinate a,c diamide (MNXM1582158) + 3 H(+) (MNXM1) + 2 ADP (MNXM40333) + 2 L-glutamate (MNXM741173) = Cobyrinate (MNXM1582164) + 2 L-glutamine (MNXM37) + 2 ATP (MNXM3) + H2O (WATER)
Mass and charge balanced.

The same reaction in each source database:
- VMH CYRDAS: Water + 2 ATP + 2 L-glutamine + Cobyrinate => h + 2 ADP + 2 L-glutamate + Diphosphate + Cob(II)yrinate a,c diamide
